Proposed signaling pathway for adenosine-mediated inhibition of collagen production
Regulation of cardiac fibroblast collagen synthesis by adenosine: roles for Epac and PI3K. Francisco Villarreal, et al. Am J Physiol Cell Physiol. 2009 May;296(5):C1178-C1184. PMC2681376, F7

Proposed signaling pathway for adenosine-mediated inhibition of collagen production. See text for more information.
